Reaction: trans-2-undecenoyl-CoA (MNXM1101943) + FADH2 (MNXM1105762) + 2 H(+) (MNXM1) = undecanoyl-CoA (MNXM1104752) + FAD (MNXM1364149)
Mass and charge balanced.

The same reaction in each source database:
- BiGG: Flavin adenine dinucleotide reduced + (2E)-Undecenoyl Coenzyme A = Flavin adenine dinucleotide oxidized + Undecanoyl Coenzyme A
- Rhea: undecanoyl-CoA + FAD + H(+) = trans-2-undecenoyl-CoA + FADH2
- VMH: Flavin adenine dinucleotide oxidized + Undecanoyl-CoA => Flavin adenine dinucleotide reduced + (2E)-Undecenoyl Coenzyme A

Names: Medium-Chain Acyl Coenzyme A Dehydrogenase

Source identifiers: BiGG HMR_3190, Rhea 40855, VMH HMR_3190
MetaNetX MNXR158640
